5-amino-1-naphthol
Bos taurus, Comparative Toxicogenomics Database, MeSH C040607

Interactions in context:
- 5-amino-1-naphthol analog binds to and results in decreased folding of ALB protein (PMID 20199039)
